Target: ELAC2
Organism: Homo sapiens
Identifier: Q9BQ52
Protein name: Zinc phosphodiesterase ELAC protein 2

Regulation collected from pathway and interaction resources:
- ATM (Serine-protein kinase ATM) acts on ELAC2 [SPIKE; PMID 17525332]
- Binding partners, no direction known: ASCC2 [HPRD, SPIKE; PMID 16169070]; CTBP2 [HPRD, SPIKE; PMID 9858600, 16713569]; CUX1 [HPRD, SPIKE; PMID 16169070]; CUX1 [HPRD, SPIKE; PMID 16169070]; GOLM1 [HPRD, SPIKE; PMID 16169070]; NDUFA7 [HPRD, SPIKE; PMID 16169070]; RING1 [HPRD, SPIKE; PMID 9199346, 16189514]

Intercellular roles and location: intracellular